Cell wall synthesis (part 2 of 2)

Organism: Bacillus subtilis 168
Source: SubtiWiki functional category

Genes and their functions (part 2 of 2):
- ggaA (BSU_35690): biosynthesis of teichoic acid
   modification: phosphorylated on Arg-85 [PMID 22517742]
- ggaB (BSU_35680): biosynthesis of teichoic acid
   localization: cell membrane (according to UniProt)
- gtaB (BSU_35670): biosynthesis of teichoic acid
   product: UTP-glucose-1-phosphate uridylyltransferase
   EC: 2.7.7.9
   reaction: produces UDP-glucose from UTP and glucose-1-phosphate [PMID 33556370]
   modification: phosphorylated on Arg-76 [PMID 22517742]; phosphorylated on ser/ thr/ tyr [PMID 16493705]
- gtcA (BSU_38210): glycosylation of teichoic acids
   product: flippase for teichoic acid glycosylation
   localization: cell membrane (according to UniProt)
- mnaA (BSU_35660): biosynthesis of teichoic acid
   product: UDP-N-acetylglucosamine 2-epimerase
   EC: 5.1.3.14
   reaction: UDP-N-acetyl-α-D-glucosamine => UDP-N-acetyl-α-D-mannosamine (according to UniProt)
   localization: cytoplasm (according to Swiss-Prot)
   essential: yes
- pgcA (BSU_09310): interconversion of glucose 6-phosphate and alpha-glucose 1-phosphate
   product: alpha-phosphoglucomutase
   EC: 5.4.2.2
   reaction: α-D-glucose 1-phosphate => α-D-glucose 6-phosphate (according to UniProt); D-glucosamine 6-phosphate => α-D-glucosamine 1-phosphate (secondary activity, this activity is increased by a G47S mutation) [PMID 31589605]
   modification: phosphorylated on ser/ thr/ tyr [PMID 16493705], [PMID 17726680]
- tagA (BSU_35750): biosynthesis of teichoic acid
   product: UDP-N-acetyl-D-mannosamine transferase
   EC: 2.4.1.187
   reaction: N-acetyl-α-D-glucosaminyl-1-diphospho-di-trans,octa-cis-undecaprenol + UDP-N-acetyl-α-D-mannosamine => H+ + N-acetyl-β-D-mannosaminyl-(1→4)-N-acetyl-α-D-glucosaminyl di-trans,octa-cis-undecaprenyl diphosphate + UDP (according to UniProt)
   localization: secreted (according to Swiss-Prot)
   essential: yes
- tagB (BSU_35760): biosynthesis of teichoic acid
   product: putative CDP-glycerol:glycerol phosphate glycerophosphotransferase
   EC: 2.7.8.-
   reaction: adds a single glycerol phosphate residue to the non-reducing end of the undecaprenol-phosphate-linked N-acetylmannosamine-(1,4)-N-acetylglucosamine-1-phosphate [PMID 17660278]; CDP-glycerol + N-acetyl-β-D-mannosaminyl-(1→4)-N-acetyl-α-D-glucosaminyl di-trans,octa-cis-undecaprenyl diphosphate => 4-O-[(2R)-glycerylphospho]-N-acetyl-β-D-mannosaminyl-(1→4)-N-acetyl-α-D-glucosaminyl di-trans,octa-cis-undecaprenyl diphosphate + CMP + H+ (according to UniProt)
   localization: cell membrane [PMID 17660278]
   essential: yes
- tagC (BSU_35770): biosynthesis of teichoic acid
   localization: cytoplasm (homogenous) [PMID 16479537]
- tagD (BSU_35740): biosynthesis of teichoic acid
   product: glycerol-3-phosphate cytidylyltransferase
   EC: 2.7.7.39
   reaction: CTP + H+ + sn-glycerol 3-phosphate => CDP-glycerol + diphosphate (according to UniProt)
   localization: cytoplasm (according to Swiss-Prot)
   essential: yes
- tagE (BSU_35730): biosynthesis of teichoic acid
   product: UDP-glucose:polyglycerol phosphate glucosyltransferase
   EC: 2.4.1.52
   reaction: transfer of glucose from UDP-glucose to glycerol phosphate in polymeric form [PMID 21558268]; 4-O-{[(2R)-1-glycerylphospho](n)-(2R)-1-glycerylphospho}-N-acetyl-β-D-mannosaminyl-(1→4)-N-acetyl-α-D-glucosaminyl undecaprenyl diphosphate + n UDP-α-D-glucose => 4-O-{[(2R)-2-α-D-glucosyl-1-glycerylphospho](n)-(2R)-1-glycerylphospho}-N-acetyl-β-D-mannosaminyl-(1→4)-N-acetyl-α-D-glucosaminyl undecaprenyl diphosphate + n H+ + n UDP (according to UniProt)
   modification: phosphorylation on Ser-2 [PMID 17218307]
   localization: cytoplasm (according to Swiss-Prot)
- tagF (BSU_35720): biosynthesis of teichoic acid
   product: CDP-glycerol:polyglycerol phosphate glycero-phosphotransferase
   EC: 2.7.8.12
   reaction: 4-O-[(2R)-glycerylphospho]-N-acetyl-β-D-mannosaminyl-(1→4)-N-acetyl-α-D-glucosaminyl di-trans,octa-cis-undecaprenyl diphosphate + n CDP-glycerol => 4-O-{[(2R)-1-glycerylphospho](n)-(2R)-1-glycerylphospho}-N-acetyl-β-D-mannosaminyl-(1→4)-N-acetyl-α-D-glucosaminyl undecaprenyl diphosphate + n CMP + n H+ (according to UniProt)
   localization: membrane associated [PMID 18763711]
   essential: yes
- tagG (BSU_35710): Biosynthesis of teichoic acid
   product: ABC transporter for teichoic acid translocation (permease)
   localization: cell membrane (according to UniProt)
   essential: yes
- tagH (BSU_35700): Biosynthesis of teichoic acid
   product: ABC transporter for teichoic acid translocation (ATP-binding protein)
   EC: 3.6.3.40
   reaction: ATP + H2O + teichoic acid(Side 1) => ADP + phosphate + teichoic acid(Side 2) (according to UniProt)
   localization: membrane associated (via tagG) [PMID 10092453]
   essential: yes
- tagO (BSU_35530): biosynthesis of teichoic acid
   product: undecaprenyl-phosphate-GlcNAc-1-phosphate transferase
   EC: 2.7.8.33
   reaction: di-trans,octa-cis-undecaprenyl phosphate + UDP-N-acetyl-α-D-glucosamine => N-acetyl-α-D-glucosaminyl-1-diphospho-di-trans,octa-cis-undecaprenol + UMP (according to UniProt)
   localization: cell membrane (according to UniProt)
   essential: yes
- yngA (BSU_18170): glycosylation of teichoic acids
   product: flippase for teichoic acid glycosylation
   localization: cell membrane (according to UniProt)
- tuaA/1 (BSU_35609): biosynthesis of teichuronic acid
   product: lipid carrier sugar transferase
   reaction: di-trans,octa-cis-undecaprenyl phosphate + UDP-N-acetyl-α-D-galactosamine => N-acetyl-α-D-galactosaminyl-1-diphospho-di-trans,octa-cis-undecaprenol + UMP (according to UniProt)
- tuaA/2 (BSU_35610): biosynthesis of teichuronic acid
   product: lipid carrier sugar transferase
   reaction: di-trans,octa-cis-undecaprenyl phosphate + UDP-N-acetyl-α-D-galactosamine => N-acetyl-α-D-galactosaminyl-1-diphospho-di-trans,octa-cis-undecaprenol + UMP (according to UniProt)
- tuaB (BSU_35600): biosynthesis of teichuronic acid
   localization: cell membrane (according to UniProt)
   essential: yes
- tuaC (BSU_35590): biosynthesis of teichuronic acid
   product: sugar transferase
- tuaD (BSU_35580): biosynthesis of teichuronic acid
   product: UDP glucose 6-dehydrogenase
   EC: 1.1.1.22
   reaction: H2O + 2 NAD+ + UDP-α-D-glucose => 3 H+ + 2 NADH + UDP-α-D-glucuronate (according to UniProt)
   effectors: ptkA-dependent phosphorylation stimulates TuaD activity [PMID 12970183]
   modification: phosphorylation on a Tyr residue by ptkA [PMID 12970183], dephosphorylated by ptpZ [PMID 15866923]
   localization: cytoplasm (according to Swiss-Prot)
- tuaE (BSU_35570): biosynthesis of teichuronic acid
   localization: cell membrane (according to UniProt)
- tuaF (BSU_35560): biosynthesis of teichuronic acid
   localization: cell membrane (according to UniProt)
- tuaG (BSU_35550): biosynthesis of teichuronic acid
   product: sugar transferase
- tuaH (BSU_35540): biosynthesis of teichuronic acid
   product: sugar transferase
- tagG (BSU_35710): Biosynthesis of teichoic acid
   product: ABC transporter for teichoic acid translocation (permease)
   localization: cell membrane (according to UniProt)
   essential: yes
- tagH (BSU_35700): Biosynthesis of teichoic acid
   product: ABC transporter for teichoic acid translocation (ATP-binding protein)
   EC: 3.6.3.40
   reaction: ATP + H2O + teichoic acid(Side 1) => ADP + phosphate + teichoic acid(Side 2) (according to UniProt)
   localization: membrane associated (via tagG) [PMID 10092453]
   essential: yes
- tagT (BSU_35840): transfer of anionic cell wall polymers from lipid-linked precursors to peptidoglycan
   product: phosphotransferase, responsible for attachment of anionic polymers to peptidoglycan
   cofactors: Mg2+ [PMID 29107701, 21964069]
   localization: cytoplasmic membrane (with extracytoplasmic catalaytic domain) [PMID 21964069]; extracellular (signal peptide) [PMID 18957862]
- tagU (BSU_35650): transfer of anionic cell wall polymers from lipid-linked precursors to peptidoglycan
   product: phosphotransferase, responsible for attachment of anionic polymers to peptidoglycan
   cofactors: Mg2+ [PMID 29107701, 21964069]
   localization: cytoplasmic membrane (with extracytoplasmic catalaytic domain) [PMID 21964069]
- tagV (BSU_35520): transfer of anionic cell wall polymers from lipid-linked precursors to peptidoglycan
   product: phosphotransferase, responsible for attachment of anionic polymers to peptidoglycan
   cofactors: Mg2+ [PMID 29107701, 21964069]
   localization: cytoplasmic membrane (with extracytoplasmic catalaytic domain) [PMID 21964069]
- dacA (BSU_00100): carboxypeptidase
   product: penicillin-binding protein 5, D-alanyl-D-alanine carboxypeptidase
   reaction: Preferential cleavage: (Ac)(2)-L-Lys-D-Ala-|-D-Ala (according to UniProt)
   localization: secreted (according to Swiss-Prot); membrane associated [PMID 18763711]; during vegetative growth: septal, distinct spots at periphery [PMID 14731276]
- dacB (BSU_23190): control of peptide cross-linking in spore peptidoglycan
   product: penicillin-binding protein 5*, D-alanyl-D-alanine carboxypeptidase
   reaction: modifies degree of cross-linking of glycan strands in peptidoglycan [PMID 9864321]; Preferential cleavage: (Ac)(2)-L-Lys-D-Ala-|-D-Ala. Also transpeptidation of peptidyl-alanyl moieties that are N-acyl substituents of D-alanine (according to UniProt)
   localization: cell membrane (according to Swiss-Prot)
- dacC (BSU_18350): carboxypeptidase
   product: penicillin-binding protein 4A, D-alanyl-D-alanine carboxypeptidase
   reaction: cleavage ofD-Ala-D-Ala interpeptide bridges in peptidoglycan [PMID 19758330]; Preferential cleavage: (Ac)(2)-L-Lys-D-Ala-|-D-Ala. Also transpeptidation of peptidyl-alanyl moieties that are N-acyl substituents of D-alanine (according to UniProt)
   localization: during vegetative growth: distinct foci and bands at cell periphery [PMID 14731276]; secreted, may be anchored in the membrane via a C-terminal amphiphatic alpha helix [PMID 9733705]
- dacF (BSU_23480): control of peptide cross-linking in spore peptidoglycan
   product: penicillin-binding protein I, D-alanyl-D-alanine carboxypeptidase
   reaction: modifies degree of cross-linking of glycan strands in peptidoglycan [PMID 9864321]; Preferential cleavage: (Ac)(2)-L-Lys-D-Ala-|-D-Ala. Also transpeptidation of peptidyl-alanyl moieties that are N-acyl substituents of D-alanine (according to UniProt)
   localization: secreted (via signal peptide) (according to UniProt)
- pbpA (BSU_25000): formation of a rod-shaped peptidoglycan cell wall, spore outgrowth
   product: penicillin-binding protein PBP 2A
   reaction: required for cell wall synthesis during cell elongation [PMID 12896990]; driver of mreB dynamics [PMID 21636744, 21636745]; transpeptidase activity [PMID 33709487]
   localization: extracellular (signal peptide) [PMID 18957862]; during vegetative growth: evenly distributed along the membrane [PMID 14731276]; localization depends on the availability of peptidoglyan precursors (lipid II) [PMID 23895585]
- pbpB (BSU_15160): septation, cell division
   product: penicillin-binding protein 2B, member of the divisome
   reaction: septal cell wall synthesis (this function can be taken over by PBP3) [PMID 28792086]; assembly of the cell division complex (this is the reason for PbpB essentiality) [PMID 28792086]
   localization: cell membrane [PMID 23869552, 20870765]; localizes to the division site, this depends on ftsW [PMID 27895631, 23895585]; extracellular (signal peptide) [PMID 18957862]; localizes to the sporulation septum during sporulation [PMID 15758244]; during vegetative growth: septal [PMID 14731276]
   essential: yes
- pbpC (BSU_04140): unknown
   product: class B penicillin-binding protein 3
   reaction: cross-linking of glycan chains [PMID 28792086]
   localization: mid cell localization (divisome), this depends on FtsZ and PBP2A [PMID 28792086]; extracellular (signal peptide) [PMID 18957862]; during vegetative growth: distinct foci and bands at cell periphery [PMID 14731276]; localizes as patches in single cells and concentrates as a ring at the septum and the division site during the cell growth cycle [PMID 32155044]
- pbpD (BSU_31490): bifunctional glucosyltransferase/ transpeptidase
   product: penicillin-binding protein 4
   reaction: highly active transpeptidase, responsible for about 50% of D-amino acid incorporation [PMID 26499795]; [GlcNAc-(1→4)-Mur2Ac(oyl-L-Ala-γ-D-Glu-L-Lys-D-Ala-D-Ala)](n)-diphospho-di-trans,octa-cis-undecaprenol + β-D-GlcNAc-(1→4)-Mur2Ac(oyl-L-Ala-γ-D-Glu-L-Lys-D-Ala-D-Ala)-diphospho-di-trans,octa-cis-undecaprenol => [GlcNAc-(1→4)-Mur2Ac(oyl-L-Ala-γ-D-Glu-L-Lys-D-Ala-D-Ala)](n+1)-diphospho-di-trans-octa-cis-undecaprenol + di-trans,octa-cis-undecaprenyl diphosphate + H+ (according to UniProt); Preferential cleavage: (Ac)(2)-L-Lys-D-Ala-|-D-Ala. Also transpeptidation of peptidyl-alanyl moieties that are N-acyl substituents of D-alanine (according to UniProt)
   localization: cell membrane (according to UniProt); during vegetative growth: septal, distinct spots at periphery [PMID 14731276]
- pbpE (BSU_34440): endopeptidase
   product: penicillin-binding protein PBP 4*
   localization: cell membrane (according to UniProt); distinct foci and bands at cell periphery [PMID 15758244]
- pbpF (BSU_10110): bifunctional glucosyltransferase/ transpeptidase, synthesis of spore peptidoglycan
   product: forespore-specific penicillin-binding protein 2C
   reaction: synthesis of spore peptidoglycan (with pbpG) [PMID 11567005]; [GlcNAc-(1→4)-Mur2Ac(oyl-L-Ala-γ-D-Glu-L-Lys-D-Ala-D-Ala)](n)-diphospho-di-trans,octa-cis-undecaprenol + β-D-GlcNAc-(1→4)-Mur2Ac(oyl-L-Ala-γ-D-Glu-L-Lys-D-Ala-D-Ala)-diphospho-di-trans,octa-cis-undecaprenol = [GlcNAc-(1→4)-Mur2Ac(oyl-L-Ala-γ-D-Glu-L-Lys-D-Ala-D-Ala)](n+1)-diphospho-di-trans-octa-cis-undecaprenol + di-trans,octa-cis-undecaprenyl diphosphate + H+ (according to UniProt); Preferential cleavage: (Ac)(2)-L-Lys-D-Ala-|-D-Ala. Also transpeptidation of peptidyl-alanyl moieties that are N-acyl substituents of D-alanine (according to UniProt)
   localization: cell membrane, the major part is exposed to the outside (according to UniProt); forespore [PMID 15758244]; during vegetative growth: septal, low flourescence at periphery [PMID 14731276]
- pbpG (BSU_37510): bifunctional glucosyltransferase/ transpeptidase, synthesis of spore peptidoglycan, stabilization of septal pore during engulfment
   product: forespore-specific penicillin-binding protein 2d
   reaction: synthesis of spore peptidoglycan (with pbpF) [PMID 11567005]; [GlcNAc-(1→4)-Mur2Ac(oyl-L-Ala-γ-D-Glu-L-Lys-D-Ala-D-Ala)](n)-diphospho-di-trans,octa-cis-undecaprenol + β-D-GlcNAc-(1→4)-Mur2Ac(oyl-L-Ala-γ-D-Glu-L-Lys-D-Ala-D-Ala)-diphospho-di-trans,octa-cis-undecaprenol => [GlcNAc-(1→4)-Mur2Ac(oyl-L-Ala-γ-D-Glu-L-Lys-D-Ala-D-Ala)](n+1)-diphospho-di-trans-octa-cis-undecaprenol + di-trans,octa-cis-undecaprenyl diphosphate + H+ (according to UniProt); Preferential cleavage: (Ac)(2)-L-Lys-D-Ala-|-D-Ala. Also transpeptidation of peptidyl-alanyl moieties that are N-acyl substituents of D-alanine (according to UniProt)
   localization: cell membrane, the major part of the protein is exposed to the outside (according to UniProt); forespore Link to a summary
- pbpH (BSU_13980): formation of a rod-shaped peptidoglycan cell wall
   product: penicillin-binding protein H
   reaction: required for cell wall synthesis during cell elongation [PMID 12896990]; driver of mreB dynamics [PMID 21636744, 21636745]
   localization: during vegetative growth: evenly distributed along the membrane [PMID 14731276]; localization depends on the availability of peptidoglyan precursors (lipid II) [PMID 23895585]
- pbpI (BSU_27310): unknown
   product: penicillin-binding protein 4b
   localization: anchored to the membrane, the major part is exposed to the outside (according to UniProt); during vegetative growth: evenly distributed along the membrane [PMID 14731276]
- pbpX (BSU_16950): endopeptidase
   product: penicillin-binding protein X
   localization: extracellular (signal peptide) [PMID 18957862]; during vegetative growth: septal, low flourescence at periphery [PMID 14731276]; during sporulation: both asymmetric septa and the prespore [PMID 15758244]
- ponA (BSU_22320): bifunctional glucosyltransferase/ transpeptidase, polymerizes and cross-links peptidoglycan
   product: penicillin-binding protein 1A/1B, member of the divisome
   reaction: [GlcNAc-(1→4)-Mur2Ac(oyl-L-Ala-γ-D-Glu-L-Lys-D-Ala-D-Ala)](n)-diphospho-di-trans,octa-cis-undecaprenol + β-D-GlcNAc-(1→4)-Mur2Ac(oyl-L-Ala-γ-D-Glu-L-Lys-D-Ala-D-Ala)-diphospho-di-trans,octa-cis-undecaprenol => [GlcNAc-(1→4)-Mur2Ac(oyl-L-Ala-γ-D-Glu-L-Lys-D-Ala-D-Ala)](n+1)-diphospho-di-trans-octa-cis-undecaprenol + di-trans,octa-cis-undecaprenyl diphosphate + H+ (according to UniProt); Preferential cleavage: (Ac)(2)-L-Lys-D-Ala-|-D-Ala. Also transpeptidation of peptidyl-alanyl moieties that are N-acyl substituents of D-alanine (according to UniProt); contributes to the control of cell diameter (cell diameter increases with PonA levels), acts antogonistically to the Rod complex [PMID 31086310]
   localization: membrane associated [PMID 18763711]; anchored to the membrane, the major part is exposed to the outside (according to UniProt); localizes to the spore septum during sporulation [PMID 15758244, 15262952]; during vegetative growth: septal, low flourescence at periphery [PMID 14731276]; localizes to the vegetative septum [PMID 15262952], this depends on glmR [PMID 21320184]
- spoVD (BSU_15170): synthesis of spore peptidoglycan
   product: penicillin-binding protein (spore cortex)
   reaction: synthesis of spore peptidoglycan [PMID 8289242]; protects spoVE from proteolytic degradation [PMID 20417640]
   effectors: intramolecular disulfide bonds between two Cys residues are reduced by stoA, this is rquired for activity of SpoVD [PMID 19919673]
   localization: intermembrane space that separates forespores from mother cells [PMID 19919673]; outer forespore membrane [PMID 20417640]
- bcrC (BSU_36530): cell wall synthesis, resistance to bacitracin and oxidative stress
   product: undecaprenyl pyrophosphate phosphatase
   EC: 3.6.1.27
   reaction: undecaprenyl pyrophosphate - undecaprenyl phosphate; di-trans,octa-cis-undecaprenyl diphosphate + H2O => di-trans,octa-cis-undecaprenyl phosphate + H+ + phosphate (according to UniProt)
   effectors: inhibited by heptaprenyl pyrophosphate which accumulates in a ytpB mutant [PMID 24806199]
   localization: cell membrane (according to Swiss-Prot)
- uppS (BSU_16530): cell wall biosynthesis
   product: undecaprenyl pyrophosphate synthetase
   EC: 2.5.1.31
   reaction: catalyzes eight consecutive condensation reactions of isopentenyl pyrophosphate (IPP) with farnesyl pyrophosphate (FPP) to form undecaprenyl pyrophosphate
   essential: yes
